Reaction: O2 + 3-Hydroxy-1H-quinolin-4-one <-> Carbon monoxide + Formylanthranilate (SABIO-RK)
KEGG Reaction: R05719
MetaNetX Reaction: MNXR149028
Rhea Reaction: 17951 17950 17949 17952
MetaCyc Reaction: 1.13.11.47-RXN

Pseudomonas putida: 3-hydroxy-4-oxoquinoline 2,4-dioxygenase (EC 1.13.11.47).
  - 3-Hydroxy-1H-quinolin-4-one + O2 => Carbon monoxide + Formylanthranilate; rate law Michaelis-Menten; recombinant; pH 7.5, 22 °C; kcat/Km(3-Hydroxy-1H-quinolin-4-one) 1.107e+08 M^-1 s^-1, Km(3-Hydroxy-1H-quinolin-4-one) 2e-05 M, kcat 2214 s^-1
Also curated for: Pseudomonas putida EC 1.13.11.47 3-hydroxy-4-oxoquinoline 2,4-dioxygenase (PMID 10482514).